SynGO synapse annotation of Rpl8
Organism: Mus musculus
Type: Gene Ontology causal activity model
Rationale: 14/5/2018 Pim rule: NAS_CPLX_2 rationale: Polyribosomes are present in dendritic spines (PMID:12165474, electron microscopy). The ribosome is the central holoenzyme in the process of "translation (GO:0006412)". RL8 is a generally accepted constituent of the ribosome that together with other ribosomal subunits contributes to the intrinsic activity of the ribosomal complex.. No functions of RL8 are known independent from the ribosomal complex. Inference to term "translation (GO:0006412)" occurs_in "postsynapse (GO:0098794:)" is trivial. C_ref CC: PMID:12165474 (dendritic spine head) P_inf CC: SynGO ID #625 P_inf CC additional: - Bayes et al.(2012), PMID:23071613, TableS1, prep:psd - Distler et al.(2014), PMID:25211037, Table S1, prep:synapse Complex membership: RL8 protein is a fixed member of the 60S ribosomal subunit complex. - Shown in crystal structure (PMID:28138070, see Fig.1, name: ul2) - GO annotations to "structural constituent of ribosome (GO:0003735)" (ISO and IEA). Experimental description: Briefly adult mouse brains (2-16 months, 20 animals, 10 g wet weight) were homogenized ... p. 915

Annotated activities:
1. activity of Rpl8 [author statement without traceable support: PMID 16452087]
   part of: translation at postsynapse [PMID 16452087]

Gene products: Rpl8